Pentose and glucuronate interconversion in Lachnoclostridium phytofermentans (strain ATCC 700394 / DSM 18823 / ISDg) (Clostridium phytofermentans)

Class: Carbohydrate metabolism

Member: Uronate isomerase, gene uxaC (Cphy_2743), UniProt A9KNI7, EC 5.3.1.12
  D-glucuronate = D-fructuronate [RHEA:13049]
  aldehydo-D-galacturonate = keto-D-tagaturonate [RHEA:27702]
  Evidence for the pathway: by sequence model
Member: Mannonate dehydratase, gene uxuA (Cphy_1061), UniProt A9KMJ6, EC 4.2.1.8
  D-mannonate = 2-dehydro-3-deoxy-D-gluconate + H2O [RHEA:20097]
  Cofactors: Fe(2+), Mn(2+)
  Function: Catalyzes the dehydration of D-mannonate.
  Evidence for the pathway: by sequence model
